MNXR206740: reaction in the MetaNetX namespace

Reaction: 5-trans Prostaglandin D2 = Delta12-Prostaglandin J2 + H(+) + H2O
Mass and charge balanced.
Compounds:
- 5-trans Prostaglandin D2 (MNXM1119322; chebi:156156), C20H32O5, charge 0, SMILES CCCCC[C@H](O)/C=C/[C@H]1C(=O)C[C@H](O)[C@@H]1C/C=C/CCCC(=O)O
- Delta12-Prostaglandin J2 (MNXM1371998; biggM:CE4876), C20H29O4, charge -1, SMILES CCCCC[C@H](O)CC=C1C(=O)C=C[C@@H]1CC=CCCCC(=O)[O-]
- H(+) (MNXM1; mnx:PROTON), H, charge 1, SMILES [H+]
- H2O (WATER; mnx:WATER), H2O, charge 0, SMILES [H]O[H]

The same reaction in each source database:
- VMH RE3524R: prostaglandin D2(1-) => Water + delta12-Prostaglandin J2
